Hepatokines in the progression of PCOS
The Role of the Liver in the Pathophysiology of PCOS: A Literature Review. Abrar Alhermi, et al. Biomolecules. 2025 Jan;15(1). PMC11764088, F2

The role of hepatokines in the progression of PCOS. A schematic illustrating the elevation of hepatokines in PCOS. Fetuin-A inhibiting insulin tyrosine kinase receptor. FGF-21: fibroblast growth factor-21 increasing insulin levels. SeP: selenoprotein, inhibiting the insulin signaling pathway. Fetuin B reducing glucose tolerance. The elevated levels contribute to the development of insulin resistance, a key feature of PCOS
